A drug

Properties
* Formula: C12H16N6S. HCl
* Exact mass: 312.0924
* Mol weight: 312.82

Efficacy
* Anti-ulcerative, H2 receptor antagonist

Targets
* HRH2

Pathways of the targets
* Neuroactive ligand-receptor interaction (hsa04080)
* Gastric acid secretion (hsa04971)

Interactions
* Drug interaction

Class
* Gastrointestinal agent
* DG01975  Agents for peptic ulcer
* DG01481  Histamine receptor H2 antagonist

Name of this drug: Etintidine hydrochloride (USAN)
KEGG drug D04098

Classification
* Drug groups > Gastrointestinal agent > DG01975  Agents for peptic ulcer > DG01481  Histamine receptor H2 antagonist
* Target-based classification of drugs > G Protein-coupled receptors > Rhodopsin family > Histamine > HRH2

Cross-references
* CAS: 71807-56-2
* PubChem: 47206051
* LigandBox: D04098
* J-GLOBAL: J299.412G
